Pathway: peptidoglycan biosynthesis
Organism: Limosilactobacillus reuteri (strain DSM 20016) (Lactobacillus reuteri)

Class: Cell wall biogenesis

Member: D-alanine--D-alanine ligase, gene ddl (Lreu_0477), UniProt A5VIS1, EC 6.3.2.4
  2 D-alanine + ATP = D-alanyl-D-alanine + ADP + phosphate + H(+) [RHEA:11224]
  Cofactors: Mg(2+), Mn(2+)
  Location: Cytoplasm
  Function: Cell wall formation.
  Evidence for the pathway: by sequence model
Member: Phospho-N-acetylmuramoyl-pentapeptide-transferase, gene mraY (Lreu_0588), UniProt A5VJ31, EC 2.7.8.13
  UDP-N-acetyl-alpha-D-muramoyl-L-alanyl-gamma-D-glutamyl-L-lysyl-D-alanyl-D-alanine + di-trans,octa-cis-undecaprenyl phosphate = Mur2Ac(oyl-L-Ala-gamma-D-Glu-L-Lys-D-Ala-D-Ala)-di-trans,octa-cis-undecaprenyl diphosphate + UMP [RHEA:21920]
  Cofactors: Mg(2+)
  Location: Cell membrane; Multi-pass membrane protein
  Evidence for the pathway: by sequence model
Member: UDP-N-acetylenolpyruvoylglucosamine reductase, gene murB (Lreu_0403), UniProt A5VIJ8, EC 1.3.1.98
  UDP-N-acetyl-alpha-D-muramate + NADP(+) = UDP-N-acetyl-3-O-(1-carboxyvinyl)-alpha-D-glucosamine + NADPH + H(+) [RHEA:12248]
  Cofactors: FAD
  Location: Cytoplasm
  Evidence for the pathway: by sequence model
Member: UDP-N-acetylmuramate--L-alanine ligase, gene murC (Lreu_1250), UniProt A5VKY3, EC 6.3.2.8
  UDP-N-acetyl-alpha-D-muramate + L-alanine + ATP = UDP-N-acetyl-alpha-D-muramoyl-L-alanine + ADP + phosphate + H(+) [RHEA:23372]
  Location: Cytoplasm
  Function: Cell wall formation.
  Evidence for the pathway: by sequence model
Member: UDP-N-acetylmuramoylalanine--D-glutamate ligase, gene murD (Lreu_0589), UniProt A5VJ32, EC 6.3.2.9
  UDP-N-acetyl-alpha-D-muramoyl-L-alanine + D-glutamate + ATP = UDP-N-acetyl-alpha-D-muramoyl-L-alanyl-D-glutamate + ADP + phosphate + H(+) [RHEA:16429]
  Location: Cytoplasm
  Evidence for the pathway: by sequence model
Member: UDP-N-acetylmuramyl-tripeptide synthetase, gene murE (Lreu_1937), UniProt A5VMU5, EC 6.3.2.-
  Location: Cytoplasm
  Function: Catalyzes the addition of an amino acid to the nucleotide precursor UDP-N-acetylmuramoyl-L-alanyl-D-glutamate (UMAG) in the biosynthesis of bacterial cell-wall peptidoglycan.
  Evidence for the pathway: by sequence model
Member: UDP-N-acetylglucosamine--N-acetylmuramyl-(pentapeptide) pyrophosphoryl-undecaprenol N-acetylglucosamine transferase, gene murG (Lreu_0590), UniProt A5VJ33, EC 2.4.1.227
  Mur2Ac(oyl-L-Ala-gamma-D-Glu-L-Lys-D-Ala-D-Ala)-di-trans,octa-cis-undecaprenyl diphosphate + UDP-N-acetyl-alpha-D-glucosamine = beta-D-GlcNAc-(1->4)-Mur2Ac(oyl-L-Ala-gamma-D-Glu-L-Lys-D-Ala-D-Ala)-di-trans,octa-cis-undecaprenyl diphosphate + UDP + H(+) [RHEA:23192]
  Location: Cell membrane; Peripheral membrane protein; Cytoplasmic side
  Evidence for the pathway: by sequence model
Member: Glutamate racemase, gene murI (Lreu_0541), UniProt A5VIY5, EC 5.1.1.3
  L-glutamate = D-glutamate [RHEA:12813]
  Evidence for the pathway: by sequence model
